MNXR202024: reaction in the MetaNetX namespace

Reaction: D-alanine (MNXM1105731) [side 1] + L-alanine (MNXM1105732) [side 2] = D-alanine (MNXM1105731) [side 2] + L-alanine (MNXM1105732) [side 1]
Mass and charge balanced. Transport between compartments.
Compounds:
- D-alanine (MNXM1105731; chebi:57416), C3H7NO2, charge 0, SMILES C[C@@H]([NH3+])C(=O)[O-]
- L-alanine (MNXM1105732; chebi:57972), C3H7NO2, charge 0, SMILES C[C@H]([NH3+])C(=O)[O-]

The same reaction in each source database:
- Rhea 74039: D-alanine(out) + L-alanine(in) = D-alanine(in) + L-alanine(out)
